Organism: Homo sapiens
Source: GPCRdb, functional category of intercellular communication
Parent category: receptor

Members (14):
- ADCYAP1R1, CALCR, CALCRL, CRHR2, GCGR, GHRHR, GIPR, GLP1R, GLP2R, PTH1R, PTH2R, SCTR, VIPR1, VIPR2

Category: class b1 secretin peptide